Caption: Pathway for production and clearance of protein-bound indoxyl sulfate (IS), p-cresyl sulphate (PCS), p-cresyl glucuronide (pCG) and hippuric acid (HA) toxins from the body. Reproduced with permission []. Copyright 2021, Elsevier
Paper: Recent trends in therapeutic application of engineered blood purification materials for kidney disease. Cui Gao, et al. Biomater Res. 2022;26:5. PMC8815201, F1
Pathway figure: Recent trends in therapeutic application of engineered blood purification materials for kidney disease
